Thermospermine
KEGG compound C19669

## Properties
  Formula: C10H26N4
  Exact mass: 202.2157
  Mol weight: 202.34

## Reactions
  S-Adenosylmethioninamine + Spermidine <=> 5'-Methylthioadenosine + Thermospermine + H+ (R09531, EC 2.5.1.79)

## Cross-references
  CAS: 70862-11-2
  PubChem: 135626137
  PDB-CCD: TER[PDBj]
